Pathway: L-isoleucine biosynthesis
Organism: Anaeromyxobacter sp. (strain K)

Class: Amino-acid biosynthesis

Sub-pathway: L-isoleucine from 2-oxobutanoate
Step 2 of 4: Ketol-acid reductoisomerase (NADP(+)), gene ilvC (AnaeK_1902), UniProt B4UAN4, EC 1.1.1.86
  (2R)-2,3-dihydroxy-3-methylbutanoate + NADP(+) = (2S)-2-acetolactate + NADPH + H(+) [RHEA:22068]
  (2R,3R)-2,3-dihydroxy-3-methylpentanoate + NADP(+) = (S)-2-ethyl-2-hydroxy-3-oxobutanoate + NADPH + H(+) [RHEA:13493]
  Cofactors: Mg(2+)
  Function: Involved in the biosynthesis of branched-chain amino acids (BCAA). Catalyzes an alkyl-migration followed by a ketol-acid reduction of (S)-2-acetolactate (S2AL) to yield (R)-2,3-dihydroxy-isovalerate. In the isomerase reaction, S2AL is rearranged via a Mg-dependent methyl migration to produce 3-hydroxy-3-methyl-2-ketobutyrate (HMKB). In the reductase reaction, this 2-ketoacid undergoes a metal-dependent reduction by NADPH to yield (R)-2,3-dihydroxy-isovalerate.
  Evidence for the pathway: by sequence model
Step 3 of 4: Dihydroxy-acid dehydratase, gene ilvD (AnaeK_4240), UniProt B4UI29, EC 4.2.1.9
  (2R)-2,3-dihydroxy-3-methylbutanoate => 3-methyl-2-oxobutanoate + H2O [RHEA:24809]
  (2R,3R)-2,3-dihydroxy-3-methylpentanoate => (S)-3-methyl-2-oxopentanoate + H2O [RHEA:27694]
  Cofactors: [2Fe-2S] cluster, Mg(2+)
  Evidence for the pathway: by sequence model
